A lipid-related gene of Macaca mulatta (LIPID MAPS Proteome Database).

Similarity: Belongs to the carnitine/choline acetyltransferase family.
KEGG pathways: AMPK signaling pathway; Adipocytokine signaling pathway; Fatty acid degradation; Fatty acid metabolism; PPAR signaling pathway
GO function: transferase activity, transferring acyl groups (IEA)
Domains: Acyltransferase ChoActase/COT/CPT

Together, these records describe CPT1B, carnitine palmitoyltransferase 1B (muscle) (Macaca mulatta).